Signaling pathways and deregulation of its modalities such as Stat3/mTor, Hedgehog, Notch and Wnt/-catenin cascade defined as a new therapeutic strategy in the prevention of cancer extension, especially CSCs growth behaviors modification ()
Recent Advances in Targeting of Breast Cancer Stem Cells Based on Biological Concepts and Drug Delivery System Modification. Zeynab Aaliyari-Serej, et al. Adv Pharm Bull. 2020 Jul;10(3):338-349. PMC7335982, Figure 6

Signaling pathways and deregulation of its modalities such as Stat3/mTor, Hedgehog, Notch and Wnt/-catenin cascade defined as a new therapeutic strategy in the prevention of cancer extension, especially CSCs growth behaviors modification (). Multiple aspects of cell signaling make this alternative so susceptible and targeting that kind of treatment item seems so difficult to utilize in the clinic. A lot of new generation drugs withdraw after several experimental and clinical trials, in terms of the complexity of signaling pathways., Mentioned signaling items directly involved in the developmental of the body during intra uterine life and similarity of normal stem cells to CSCs reveal more knowledge in both of them mutually. The notch signaling pathway and its cascade in multiple biological aspects finally affected CSCs stemness, MDR, and hypoxia inducible factor (HIF) pathway. On the intermediated modalities in this cascade such as γ-secretase inhibitors and antibodies directed showed accepted resulted in a clinical trial in various types of cancers. It is critical to know about the diversity of Notch signaling to manipulee of the final events in special cancer like breast cancers. Utilizing of Notch signaling inhibitors in oncology related to many alternatives such as type of cancer, exact pharmacodynamic effects identification and mechanistic understanding of it signaling. For example, CD44 as a biomarker in CSCs is Wnt signaling target and knockdown of CD44 diminished tumor formation. In another study administration of an antagonist of Wnt decreased mammosphere formation.

Text mining of the figure suggests these Homo sapiens genes: SMO, CTNNB1, APC
